# compound 36 [PMID: 21958547]
Type: synthetic organic

Targets:
- Bruton tyrosine kinase [BTK] (inhibitor, inhibition, selective; pIC50 8.7; human; PMID 21958547)
- LCK proto-oncogene, Src family tyrosine kinase [LCK] (inhibitor, inhibition; pIC50 6.1; human; PMID 21958547)
- LYN proto-oncogene, Src family tyrosine kinase [LYN] (inhibitor, inhibition; pIC50 6.2; human; PMID 21958547)
- SRC proto-oncogene, non-receptor tyrosine kinase [SRC] (inhibitor, inhibition; pIC50 6.5; human; PMID 21958547)